P1,P3-Bis(5'-adenosyl) triphosphate
KEGG compound C06197
Also called: ApppA; Adenosine 5'-triphosphate 5'-adenosine

Properties:
Formula: C20H27N10O16P3
Exact mass: 756.0819
Mol weight: 756.41

Reactions:
P1,P3-Bis(5'-adenosyl) triphosphate + H2O <=> ADP + AMP (R00187, EC 3.6.1.29)

Pathways:
Purine metabolism (map00230)
Metabolic pathways (map01100)

Cross-references:
CAS: 5959-90-0
PubChem: 8447
PDB-CCD: BA3[PDBj]
NIKKAJI: J398.258K
